thiosalicylic acid
Rattus norvegicus, Comparative Toxicogenomics Database, MeSH C441201

Interactions in context:
- [Diethylnitrosamine co-treated with thiosalicylic acid] results in increased activity of CASP3 protein (PMID 19427195)
- [Diethylnitrosamine co-treated with thiosalicylic acid] results in increased activity of CASP8 protein (PMID 19427195)
- [Diethylnitrosamine co-treated with thiosalicylic acid] results in increased expression of FAS mRNA (PMID 19427195)
- [Diethylnitrosamine co-treated with thiosalicylic acid] results in increased expression of FAS protein (PMID 19427195)
- thiosalicylic acid inhibits the reaction [Diethylnitrosamine results in decreased expression of FASL mRNA] (PMID 19427195)
